# lincRNA-UFC1

Organism: Homo sapiens
Source: OmniPath curated lncRNA targets

Targets, direction not stated (2):
- CTNNB1 (catenin beta 1): ncRDeathDB; PMID 25449213
- ELAVL1 (ELAV like RNA binding protein 1): ncRDeathDB; PMID 25449213
